Possible Homo sapiens genes, matched automatically to the figure's text: CHAD, VTN, SRC, PAK1

Caption: The signaling pathway in the adhesion of stem cells to bone biomaterials.
Paper: Bone biomaterials and interactions with stem cells. Chengde Gao, et al. Bone Res. 2017;5:17059. PMC5738879, F9
Pathway figure: Signaling pathway in the adhesion of stem cells to bone biomaterials
